OptFlux repository model iCAC490: butanoate metabolism
Organism: Clostridium acetobutylicum ATCC 824
2 reactions and 2 genes.

reaction | equation | compartment | EC | gene rule | PMID
(S)-3-Hydroxybutanoyl-CoA:NADP+ oxidoreductase | NADPH + H+ + Acetoacetyl-CoA -> NADP+ + (S)-3-Hydroxybutanoyl-CoA | cytoplasm | 1.1.1.157 | CAC2708 | -
2-Acetolactate pyruvate-lyase (carboxylating) | Thiamin diphosphate + 2-Acetolactate <-> Pyruvate + 2-(alpha-Hydroxyethyl)thiamine diphosphate | cytoplasm | 2.2.1.6 | Unassigned | -

Genes: CAC2708, Unassigned